Organism: Homo sapiens

Regulation collected from pathway and interaction resources:
1. CREB1 (Cyclic AMP-responsive element-binding protein 1) induces transcription of [this gene product] [ExTRI, NTNU.Curated; PMID 9989941]
2. Small molecules without a cited paper, each acts on [this gene product]: 5743 [CancerDrugsDB]

Intercellular roles and location: intracellular

Target: SDS
Identifier: P20132
Protein name: L-serine dehydratase/L-threonine deaminase